Pathway figure: In-Depth Analysis of the Role of the Acinetobactin Cluster in the Virulence of Acinetobacter baumannii
Paper: In-Depth Analysis of the Role of the Acinetobactin Cluster in the Virulence of Acinetobacter baumannii. Kelly Conde-Pérez, et al. Front Microbiol. 2021;12:752070. PMC8524058, F1

Caption: Proposed (A) biosynthetic pathway and (B) transport mechanism of acinetobactin in A. baumannii. The six proteins found to be essential for the development of the bacteremia infection are marked with stars.
